Pathway figure: Activation of microglia with zymosan promotes excitatory amino acid release via volume-regulated anion channels: the role of NADPH oxidases
Paper: Activation of microglia with zymosan promotes excitatory amino acid release via volume-regulated anion channels: the role of NADPH oxidases. Timothy J. Harrigan, et al. J Neurochem. ;106(6):2449-2462. PMC2574595, F10
Candidate Homo sapiens genes, from OCR of the figure and alias matching: NOX4, PRKCH, RHOG, PRKCG, SOD3, HMOX2, RAC1, CYBB, PRKCA, PRKCB, RAC2, TLR2, PRKCE, PRKCD, PRKCZ, PRKCQ, RAC3, PRKD3, PRKCI

Caption: Zymosan activates TLR2 and perhaps another unidentified subclass of the TLR receptors. TLR2 activation stimulates cytosolic PKC via several additional steps (not shown). PKC phosphorylates regulatory cytosolic subunit p47phox (see NOX2 box on the right). Phosphorylation of p47phox prompts assembly of the enzymatically active NOX2 complex, which includes membrane proteins NOX2 (gp91phox) and p22phox, as well as cytosolic p47phox, p67phox, p40phox, and the small GTPase rac. An active NOX2 complex resides in plasmalemmal and phagocytic membranes and produces O2−, which is released to the extracellular space or into phagosome. An alternative signaling pathway causes activation of NOX4 via unidentified enzymatic steps. NOX4 is likely localized in endoplasmic reticulum and/or endosomes and does not require cytosolic regulatory subunits for its activity (see NOX4 box on the right). NOX4 produces predominantly H2O2, rather than O2−. The difference in the location of the ROS production and/or the nature of generated ROS likely determines differential contribution of NOX4 and NOX2 to the activation of VRAC by zymosan. Abbreviations: ER, endoplasmic reticulum; ES-SOD, extracellular superoxide dismutase; NOX, NAD(P)H oxidase, PKC, protein kinase C, TLR, Toll-like receptors. See text for additional details.
